Reaction: STAT1_activated + IFNRJ2_activated <-> IFNRJ2_activatedSTAT1_activated (SABIO-RK)

Mus musculus: enzyme, Cntfr (O88507), Jak1 (P52332), Ifna1 (P01572), Stat1 (P42225), Cntfr (O88507), Jak1 (P52332), Ifna1 (P01572), Stat1 (P42225). Source: Control mechanism of JAK/STAT signal transduction pathway (PMID 12527385).
  - STAT1_activated + IFNRJ2_activated + STAT1 => IFNRJ2_activated + IFNRJ2_activated + IFNRJ2_activatedSTAT1_activated + ((IFNRJ2_activated)(STAT1)) + ((IFNRJ2_activated)(STAT1)); tissue liver; bimolecular rate constant 5e+06 M^-1 s^-1, unimolecular rate constant 0.5 s^-1